Pdha2 (MGI:MGI:97533)
GO-CAM causal activity model. Organism: Mus musculus.

Annotated activities:
- Pdha2 has obsolete pyruvate dehydrogenase (NAD+) activity; causally upstream of or within pyruvate decarboxylation to acetyl-CoA [sequence orthology: GO_REF:0000008]
Other statements:
- Pdha2 (located in mitochondrion) [high throughput direct assay: PMID 18614015]